Pathway figure: Kynurenine pathway and tryptophan metabolism in the central nervous system
Paper: Effects of inflammation on the kynurenine pathway in schizophrenia — a systematic review. Bruno Pedraz-Petrozzi, et al. J Neuroinflammation. 2020;17:56. PMC7023707, F1
Text mining of the figure suggests these Homo sapiens genes: KYNU, KMO, QPRT

Caption: Kynurenine pathway and tryptophan metabolism in the central nervous system. In the central nervous system (CNS), the kynurenine pathway starts by the conversion of tryptophan into kynurenine by indoleamine 2,3-dioxygenase 1 (IDO1), IDO2, or tryptophan 2,3-dioxygenase (TDO). Astrocytes can express both types of enzymes while microglia express only IDO [, ]. To a lesser extent, some neurons also possess IDO and/or TDO producing a minor portion of kynurenine []. Therefore, kynurenine is available in the CNS via the enzymatic activity of astrocytes, microglia, and some neurons as well as the kynurenine being actively transported into the brain by the large neutral amino acid transporter []. Next, kynurenine can follow either of two metabolic branches. First, it can be metabolized into kynurenic acid (KYNA) via kynurenine aminotransferase (KAT) [, , ] in astrocytes mainly [] and neurons through irreversible transamination by KAT []. The other branch leads to the formation of quinolinic acid (QUIN) exclusively in both microglia and infiltrating macrophages. Both can express kynurenine 3-monooxygenase (KMO) which is absent in human astrocytes []. However, both astrocytes and neurons can further catabolize QUIN, produced by neighboring microglial cells, by the enzyme quinolinate phosphoribosyltransferase (QPRTase) []. They can also form the neuroprotective picolinic acid (PIC) as they express the enzyme aminocarboxymuconate semialdehyde decarboxylase (ACMSD) []. Molecules: 3HAA, 3-hydroxyanthranilic; 3HK, 3-hydroxy-kynurenine; AA, anthranilic acid; ACMS, 2-amino-3-carboxymuconate semialdehyde; KYN, kynurenine; KYNA, kynurenic acid; NAD+, nicotinamide adenine dinucleotide; PIC, picolinic acid; QUIN, quinolinic acid; TRP, tryptophan; XA, xanthurenic acid. Enzymes: 3-HAO, 3-hydroxyanthranlic acid oxygenase; ACMSD, aminocarboxymuconate semialdehyde decarboxylase; IDO, indoleamine 2,3-dioxygenase; KAT, kynurenine aminotransferase; KMO, kynurenine 3-monooxy-genase; KYNU, kynureninase; QPRT, quinolinic acid phosphoribosyltransferase; TDO, tryptophan-2,3-dioxygenase. *Excitation (examples): tryptophan, T-lymphocytes A4, IFN-α, IFN-β, IFN-γ, TNF α. *Inhibition (examples): IL-4, Th2 immunity response, antidepressants, antipsychotics
